MYC and HIF-1 regulate glucose metabolism
Regulators of glucose uptake in thyroid cancer cell lines. Shabnam Heydarzadeh, et al. Cell Commun Signal. 2020;18:83. PMC7268348, F7

MYC and HIF-1 regulate glucose metabolism. MYC and HIF-1 are described as important regulators of key genes (in white) involved in glucose uptake and glycolysis pathway control. Abbrevations: Glut1/3, glucose transporter 1 or 3; HK, hexokinase; GPI, glucose phosphate isomerase; PFK-1, phosphofructokinase 1; ALD, aldolase; TI, triose phosphate isomerase; GAPDH, glyceraldehyde 3-phosphate dehydrogenase; PGK, phosphoglycerate kinase; PGAM, phosphoglycerate mutase; ENO, enolase; PKM1/2, pyruvate kinase isoforms 1 and 2; LDHA, lactate dehydrogenase A; G6PDH, glucose 6-phosphate dehydrogenase; GNL, gluconolactonase; 6PDG, 6-phosphogluconate dehydrogenase; MCT1, monocarboxylate transporter-1; HIF-1, hypoxia-inducible factor-1

Automatic matches of the figure's words to Homo sapiens gene names (unchecked): GPI, MYC, GAPDH, LDHA
